TRAIL resistance
The Role of TRAIL in Apoptosis and Immunosurveillance in Cancer. Julio M. Pimentel, et al. Cancers (Basel). 2023 May;15(10). PMC10216286, F2

Mechanisms of TRAIL resistance. TRAIL resistance mechanisms can occur at any point along the TRAIL signaling pathway. Overexpression of decoy receptors, such as DcR1, DcR2, and OPG, can inhibit TRAIL-induced activation of DR4 and DR5 at the cell surface. TRAIL-induced apoptosis can also be inhibited by the inhibitory protein c-FLIP. This is accomplished by c-FLIP binding to FADD or procaspases 8/10 and inhibiting DISC formation. Antiapoptotic proteins (e.g., BCL-2, BCL-XL) can inhibit the TRAIL signaling pathway. These proteins bind to pro-apoptotic proteins (e.g., BAX), preventing MOMP, SMAC/DIABLO, and cytochrome c release. Two more downstream TRAIL signaling inhibitors are XIAP and IAP. These proteins prevent caspase 9, as well as caspases 3, 6 and 7 activation, which in turn inhibits apoptosis

Candidate Homo sapiens genes, from OCR of the figure and alias matching: DCR, FADD, BID, BAX, XIAP
